Candidate Homo sapiens genes, from OCR of the figure and alias matching: SMAD4, SMAD2, SMAD7, CAV1, SOCS1, B4GALT3, JAK2, IGF2R, SMAD3, STAT3, FAP, SKI, EREG, YAP1, IL33, SRC

Caption: The process of normal fibroblasts transforming into CAFs can be described as follows: a Growth Factor and cytokine stimulation. Growth factors and cytokines—including transforming growth factor-beta 1 (TGF-β1), osteopontin (OPN), and IL-1β—bind to their receptors on NFs. This binding trigger downstream effectors such as microRNAs (miRNAs) and CD44, which then regulate CAF-specific gene expression via the TGF-β/Smads and nuclear factor kappa-light-chain-enhancer of activated B cells (NF-κB) pathways. b Exosome-Mediated Transformation: Exosomes released by cancer cells, carrying cargos like miRNAs and long non-coding RNAs (lncRNAs), convert NFs into CAFs. They do so by activating several signaling cascades, including TGF-β/Smads, Janus kinase/signal transducers and activators of transcription (JAK/STAT), NF-κB, and mitogen-activated protein kinase (MAPK) pathways. c Metabolic Reprogramming: The conversion is also driven by a reprogramming of glucose metabolism. The hypoxia-inducible factor-1α (HIF-1α) signaling pathway promotes glycolysis during this transformation. d Homeostasis disruption: Shifts in cellular homeostasis trigger a self-sustaining conversion by modulating the activation of cytoskeletal proteins and altering the cell’s secretory phenotype through the JAK/STAT and p53 pathways. Additional regulatory elements in this conversion process include factors such as Fli-1 leukemia integration 1, transcription factor 12 (TCF12), suppressor of cytokine signaling (1SOCS1), β−1,4-galactosyltransferases III (B4GALT3), insulin-like growth factor 2 receptor (IGF2R), lysophosphatidic acid (LPA), voltage-dependent anion channel (VDAC), Yes-associated protein 1 (YAP1), TEA domain transcription factor-1 (TEAD1), stromal cell-derived factor-1 (SDF-1), epiregulin (EREG), and reactive oxygen species (ROS). The figure is created with BioRender
Paper: Precision nanomedicine: navigating the tumor microenvironment for enhanced cancer immunotherapy and targeted drug delivery. Hussein Sabit, et al. Mol Cancer. 2025;24(NA). PMC12131435, F2
Pathway figure: Process of normal fibroblasts transforming into CAFs can be described as follows: a Growth Factor and cytokine stimulation
